Possible Homo sapiens genes, matched automatically to the figure's text: CAMK2D, CAMK2G, BAD, EGFR, AKT1, AKT3, MTOR, RPS6KB2, RPS6KB1, GAB1, GSK3B, CDKN1A, CCND1, SHC1, GRB2, SOS1, BRAF, ARAF, MAP2K2, MAPK1, MYC, NCK1, PAK1, PAK6, NCK2, JUN, PAK2, PAK4, CRKL, ABL1, ABL2, SRC, PTK2, STAT5B

Caption: Dynamics of phosphosites in the ErbB pathway (between pre- and post-treatment the HER2-positive gastric cancer groups). Proteins in the ErbB signaling pathway are selected from the KEGG database. Proteins with quantified phosphosites are shown as white boxes with solid lines. Proteins without quantified phosphosites are shown as grey boxes with dotted lines. Differentially expressed phosphosites with a tendency (log2 |FC| > 1 and and 0.05 ≤ p < 0.1) are depicted by a green line.
Paper: Temporal dynamics from phosphoproteomics using endoscopic biopsy specimens provides new therapeutic targets in stage IV gastric cancer. Hidekazu Hirano, et al. Sci Rep. 2022;12:4419. PMC8956597, F4
Pathway figure: Temporal dynamics from phosphoproteomics using endoscopic biopsy specimens provides new therapeutic targets in stage IV gastric cancer
